Possible Homo sapiens genes, matched automatically to the figure's text: PEPC, RCN1, GC, PC, RAC1, ABI1

Caption: Network of ABA-induced stomatal closure. (Figure and figure legend are reproduced from .) The color of each node represents its function: enzymes are shown in red, signal transduction proteins are green, membrane transport-related nodes are blue, and secondary messengers and small molecules are shown in orange. The full names of network components corresponding to each abbreviated node label are indicated below. Small black circles represent putative intermediary nodes mediating indirect regulatory interactions. Arrowheads represent activation, and short perpendicular bars indicate inhibition. Light blue lines denote interactions derived from species other than Arabidopsis, and dashed light blue lines denote inferred negative feedback loops on pH and S1P. Nodes involved in the same metabolic pathway or protein complex are bordered by gray boxes; only those arrows that point into or out of the boxes signify information flow (signal transduction). ABI1/2, Protein phosphatase 2C ABI1/2; ABH1, mRNA cap-binding protein; Actin, actin cytoskeleton reorganization; ADPRc, ADP-Rib cyclase; AGB1, heterotrimeric G protein β-subunit; AnionEM, anion efflux at the plasma membrane; AtPP2C, protein phosphatase 2C; Atrboh, NADPH oxidase; CaIM, Ca2+ influx across the plasma membrane; Ca2+ ATPase, Ca2+ ATPases and Ca2+/H+ antiporters responsible for Ca2+ efflux from the cytosol; Ca2+c, cytosolic Ca2+ increase; cADPR, cyclic ADP-Rib; cGMP, cyclic GMP; CIS, Ca2+ influx to the cytosol from intracellular stores; DAG, diacylglycerol; ERA1, farnesyl transferase ERA1; GC, guanyl cyclase; GCR1, putative GPCR; GPA1, heterotrimeric G protein α-subunit; HATPase, H+-ATPase at the plasma membrane; InsPK, inositol polyphosphate kinase; InsP3, inositol-1,4,5-trisphosphate; InsP6, inositol hexakisphosphate; KAP, K+ efflux through rapidly activating K+ channels (AP channels) at the plasma membrane; KEV, K+ efflux from the vacuole to the cytosol; KOUT, K+ efflux through slowly activating outwardly rectifying K+ channels at the plasma membrane; NOS, nitric oxide synthase; NIA12, nitrate reductase; NO, nitric oxide; OST1, protein kinase OST1; PA, phosphatidic acid; PC, phosphatidylcholine; PEPC, phosphoenolpyruvate carboxylase; PIP2, phosphatidylinositol 4,5-bisphosphate; PLC, phospholipase C; PLD, phospholipase D; RAC1, small GTPase RAC1; RCN1, protein phosphatase 2A; ROP2, small GTPase ROP2; ROP10, small GTPase ROP10; SphK, sphingosine kinase; Sph, sphingosine; S1P, sphingosine-1-phosphate.
Paper: Hope for Humpty Dumpty: Systems Biology of Cellular Signaling. Sarah M. Assmann. Plant Physiol. 2010 Feb;152(2):470-479. PMC2815894, F2
Pathway figure: Network of ABA-induced stomatal closure
